Ortholog: formate dehydrogenase-N, gamma subunit
KEGG ortholog K08350
Symbol: fdnI

Pathways:
* Two-component system (map02020)

Functional classification:
* KEGG Orthology (KO) > Brite Hierarchies > Protein families: signaling and cellular processes > Transporters
* Transporters > Other transporters > Transmembrane electron carriers

Genes in model organisms:
* Escherichia coli K-12 MG1655: fdnI

Cross-references:
* COG: COG2864
* TC: 5.A.3.2

References:
* Enoch HG and Lester RL. The purification and properties of formate dehydrogenase and nitrate reductase from Escherichia coli. J Biol Chem 250:6693-705 (1975) PMID:1099093
* Berg BL et al. Nitrate-inducible formate dehydrogenase in Escherichia coli K-12. I. Nucleotide sequence of the fdnGHI operon and evidence that opal (UGA) encodes selenocysteine. J Biol Chem 266:22380-5 (1991) PMID:1834669
